Pathway figure: Mtb restricts its metabolism at acidic pH
Paper: Acid Fasting: Modulation of Mycobacterium tuberculosis metabolism at acidic pH. Jacob J. Baker, et al. Trends Microbiol. ;27(11):942-953. PMC6800632, F2
Candidate Homo sapiens genes, from OCR of the figure and alias matching: PAEP

Caption: At acidic pH, Mtb exhibits arrested growth on various single carbon sources (shown in blue), that fully support growth at neutral pH[]. In contrast, carbon sources that feed the anaplerotic node (shown in red) promote growth at both acidic and neutral pH. Notably, icl and pckA, genes that encode enzymes that promote anaplerotic metabolism are strongly induced at acidic pH (in both permissive and non-permissive conditions). Mutations in these genes cause reduced growth at acidic pH in rich medium and altered accumulation of metabolites in defined media[]. Together, these data suggest that at acidic pH Mtb may shift its metabolism to the PEP-glyoxylate pathway (highlighted in red), which would limit metabolism around the oxidative branch of the TCA cycle and decrease synthesis of NADH and CO2 release. These changes would directly mitigate reductive stress and conserve carbon which can then be used to synthesize lipids or other metabolites to further mitigate reductive stress. Notably, mutations in ppe51 enable growth on glycerol at acidic pH, suggesting that the bacterium is adapted to limit metabolism at acidic pH[].
